sodium arsenite (part 21 of 23)
Mus musculus, Comparative Toxicogenomics Database, MeSH C017947

- sodium arsenite affects positive regulation of JUN kinase activity, in Embryonic Stem Cells, Cell Line (PMID 23143138)
- sodium arsenite results in increased positive regulation of keratinocyte proliferation, in Skin, Keratinocytes (PMID 35364107)
- A73025 inhibits the reaction [sodium arsenite results in increased positive regulation of leukocyte migration], in Liver (PMID 39653196)
- sodium arsenite results in increased positive regulation of leukocyte migration, in Liver (PMID 39653196)
- A73025 inhibits the reaction [sodium arsenite results in increased positive regulation of lipid catabolic process], in Blood, Serum (PMID 39653196)
- Acetylcysteine inhibits the reaction [sodium arsenite results in increased positive regulation of lipid catabolic process], in Brain, Hippocampus, Prefrontal Cortex (PMID 37295304)
- sodium arsenite results in increased positive regulation of lipid catabolic process, in Liver, Intestines, Ileum (PMID 38906090)
- sodium arsenite results in increased positive regulation of lipid catabolic process, in Blood, Serum (PMID 39653196)
- sodium arsenite results in increased positive regulation of lipid catabolic process, in Liver (PMID 38653026)
- sodium arsenite results in increased positive regulation of lipid catabolic process, in Brain, Hippocampus, Prefrontal Cortex (PMID 37295304)
- Ketoglutaric Acids inhibits the reaction [sodium arsenite results in increased positive regulation of lipid storage], in Liver (PMID 38359550)
- sodium arsenite results in increased positive regulation of lipid storage, in Embryo, Mammalian, Adipose Tissue, White, Stem Cells, Adipocytes (PMID 38368966)
- sodium arsenite results in increased positive regulation of lipid storage, in Liver (PMID 37301390, 38359550)
- sodium arsenite results in increased positive regulation of lymphocyte chemotaxis, in Lung (PMID 26735578)
- ATG7 gene mutant form inhibits the reaction [sodium arsenite results in increased positive regulation of lysosomal protein catabolic process], in Embryo, Mammalian, Fibroblasts, Lysosomes (PMID 26483381)
- ATG7 gene mutant form inhibits the reaction [[sodium arsenite results in increased positive regulation of lysosomal protein catabolic process] which results in increased degradation of KEAP1 protein], in Embryo, Mammalian, Fibroblasts, Lysosomes (PMID 26483381)
- ATG7 gene mutant form inhibits the reaction [[sodium arsenite results in increased positive regulation of lysosomal protein catabolic process] which results in increased degradation of MAP1LC3B protein], in Embryo, Mammalian, Fibroblasts, Lysosomes (PMID 26483381)
- ATG7 gene mutant form inhibits the reaction [[sodium arsenite results in increased positive regulation of lysosomal protein catabolic process] which results in increased degradation of SQSTM1 protein], in Embryo, Mammalian, Fibroblasts, Lysosomes (PMID 26483381)
- sodium arsenite results in increased positive regulation of lysosomal protein catabolic process, in Embryo, Mammalian, Fibroblasts, Lysosomes (PMID 26483381)
- [sodium arsenite results in increased positive regulation of lysosomal protein catabolic process] which results in increased degradation of KEAP1 protein, in Embryo, Mammalian, Fibroblasts, Lysosomes (PMID 26483381)
- [sodium arsenite results in increased positive regulation of lysosomal protein catabolic process] which results in increased degradation of MAP1LC3B protein, in Embryo, Mammalian, Fibroblasts, Lysosomes (PMID 26483381)
- [sodium arsenite results in increased positive regulation of lysosomal protein catabolic process] which results in increased degradation of SQSTM1 protein, in Embryo, Mammalian, Fibroblasts, Lysosomes (PMID 26483381)
- sodium arsenite results in increased positive regulation of macrophage chemotaxis, in Lung (PMID 26735578, 28843991)
- [[sodium arsenite inhibits the reaction [CTCF protein binds to H19 gene]] which results in increased expression of IGF2 mRNA] which results in increased positive regulation of MAPK cascade, in Embryo, Mammalian, Adipose Tissue, White, Stem Cells, Adipocytes (PMID 38368966)
- [[sodium arsenite results in increased methylation of H19 gene] which results in increased expression of IGF2 mRNA] which results in increased positive regulation of MAPK cascade, in Embryo, Mammalian, Adipose Tissue, White, Stem Cells, Adipocytes (PMID 38368966)
- [[sodium arsenite results in increased positive regulation of reactive oxygen species biosynthetic process] which results in increased positive regulation of MAPK cascade] which results in increased positive regulation of NLRP3 inflammasome complex assembly, in Brain, Hippocampus, Neurons, Cell Line (PMID 37295304)
- sodium arsenite results in increased positive regulation of microglial cell activation, in Brain, Cerebral Cortex, Hippocampus (PMID 38148432)
- epigallocatechin gallate inhibits the reaction [sodium arsenite results in decreased positive regulation of mitochondrial membrane potential], in Thymus Gland, Thymocytes (PMID 28365685)
- Plant Extracts inhibits the reaction [sodium arsenite results in decreased positive regulation of mitochondrial membrane potential], in Liver (PMID 27723467)
- sodium arsenite results in decreased positive regulation of mitochondrial membrane potential, in Liver (PMID 27723467)
- sodium arsenite results in decreased positive regulation of mitochondrial membrane potential, in Thymus Gland, Thymocytes (PMID 28365685)
- mitoquinone promotes the reaction [PINK1 protein promotes the reaction [sodium arsenite results in increased positive regulation of mitophagy]], in Liver (PMID 38653026)
- PINK1 protein promotes the reaction [sodium arsenite results in increased positive regulation of mitophagy], in Liver (PMID 38653026)
- sodium arsenite results in increased positive regulation of mitophagy, in Ovary, Ovarian Follicle, Granulosa Cells (PMID 39490100)
- sodium arsenite results in increased positive regulation of mitophagy, in Liver (PMID 38653026)
- sodium arsenite results in increased positive regulation of monocyte extravasation, in Embryo, Mammalian, Adipose Tissue, White (PMID 38368966)
- Drugs, Chinese Herbal inhibits the reaction [sodium arsenite results in decreased positive regulation of multicellular organism growth], in Body Regions (PMID 28757890)
- Plant Extracts inhibits the reaction [sodium arsenite results in decreased positive regulation of multicellular organism growth] (PMID 24478546)
- sodium arsenite results in decreased positive regulation of multicellular organism growth (PMID 24478546)
- sodium arsenite results in decreased positive regulation of multicellular organism growth, in Body Regions (PMID 28757890)
- [NREP results in increased expression of TGFB1] promotes the reaction [sodium arsenite results in increased positive regulation of myofibroblast differentiation], in Lung, Epithelial Cells, Cell Line, Fibroblasts (PMID 37742376)
- sodium arsenite results in increased positive regulation of myofibroblast differentiation, in Lung, Epithelial Cells, Cell Line, Fibroblasts (PMID 37742376)
- YTHDF1 promotes the reaction [[NREP results in increased expression of TGFB1] promotes the reaction [sodium arsenite results in increased positive regulation of myofibroblast differentiation]], in Lung, Epithelial Cells, Cell Line, Fibroblasts (PMID 37742376)
- YTHDF1 promotes the reaction [sodium arsenite results in increased positive regulation of myofibroblast differentiation], in Lung, Epithelial Cells, Cell Line, Fibroblasts (PMID 37742376)
- sodium arsenite affects positive regulation of necrotic cell death, in Embryonic Stem Cells, Cell Line (PMID 23143138)
- sodium arsenite results in increased positive regulation of necrotic cell death, in Colon, Intestinal Mucosa (PMID 33813003)
- sodium arsenite results in increased positive regulation of necrotic cell death, in Cecum, Intestinal Mucosa (PMID 33813003)
- sodium arsenite affects positive regulation of neurotrophin TRK receptor signaling pathway, in Liver (PMID 23472850)
- sodium arsenite results in increased positive regulation of neutrophil extravasation, in Lung (PMID 26735578, 28843991)
- sodium arsenite inhibits the reaction [lipopolysaccharide, Escherichia coli O111 B4 affects positive regulation of NF-kappaB transcription factor activity], in Jejunum, Mucous Membrane (PMID 10896383)
- [sodium arsenite results in increased expression of CRP protein] which affects positive regulation of NF-kappaB transcription factor activity, in Kidney Medulla, Cell Line (PMID 22521605)
- Plant Extracts inhibits the reaction [sodium arsenite results in increased positive regulation of NIK/NF-kappaB signaling], in Liver (PMID 27723467)
- Plant Extracts inhibits the reaction [[sodium arsenite results in increased positive regulation of NIK/NF-kappaB signaling] which affects the localization of RELA protein], in Liver (PMID 27723467)
- sodium arsenite results in increased positive regulation of NIK/NF-kappaB signaling, in Liver (PMID 27723467)
- [sodium arsenite results in increased positive regulation of NIK/NF-kappaB signaling] which affects the localization of RELA protein, in Liver (PMID 27723467)
- epigallocatechin gallate inhibits the reaction [sodium arsenite results in increased positive regulation of nitric oxide biosynthetic process], in Serum (PMID 28365685)
- sodium arsenite results in increased positive regulation of nitric oxide biosynthetic process, in Serum (PMID 28365685)
- Methionine inhibits the reaction [[sodium arsenite results in decreased positive regulation of nitric-oxide synthase activity] which results in decreased abundance of Nitric Oxide], in Brain (PMID 21560223)
- sodium arsenite results in decreased positive regulation of nitric-oxide synthase activity, in Brain (PMID 21560223)
- [sodium arsenite results in decreased positive regulation of nitric-oxide synthase activity] which results in decreased abundance of Nitric Oxide, in Brain (PMID 21560223)
- 4-(4-fluorophenyl)-2-(4-hydroxyphenyl)-5-(4-pyridyl)imidazole inhibits the reaction [sodium arsenite results in increased positive regulation of NLRP3 inflammasome complex assembly], in Brain, Hippocampus, Neurons, Cell Line (PMID 37295304)
- sodium arsenite results in increased positive regulation of NLRP3 inflammasome complex assembly, in Brain, Hippocampus, Prefrontal Cortex (PMID 37295304)
- sodium arsenite results in increased positive regulation of NLRP3 inflammasome complex assembly, in Brain, Hippocampus, Neurons, Cell Line (PMID 37295304)
- sodium arsenite results in increased positive regulation of NLRP3 inflammasome complex assembly, in Brain, Cerebral Cortex, Hippocampus (PMID 38148432)
- [Dietary Fats co-treated with sodium arsenite] results in decreased positive regulation of organ growth, in Liver (PMID 28283972)
- Plant Extracts inhibits the reaction [sodium arsenite results in decreased positive regulation of organ growth], in Liver (PMID 24478546)
- sodium arsenite results in decreased positive regulation of organ growth, in Liver (PMID 24478546)
- Curcumin inhibits the reaction [sodium arsenite results in increased positive regulation of p38MAPK cascade], in Liver (PMID 34272803)
- Curcumin inhibits the reaction [sodium arsenite results in increased positive regulation of p38MAPK cascade], in Kidney (PMID 34272803)
- Drugs, Chinese Herbal inhibits the reaction [sodium arsenite results in increased positive regulation of p38MAPK cascade], in Liver (PMID 28757890)
- sodium arsenite affects positive regulation of p38MAPK cascade, in NIH 3T3 Cells (PMID 11807808)
- sodium arsenite results in increased positive regulation of p38MAPK cascade, in Lung (PMID 28843991)
- sodium arsenite results in increased positive regulation of p38MAPK cascade, in Liver (PMID 28757890, 34272803)
- sodium arsenite results in increased positive regulation of p38MAPK cascade, in Embryo, Mammalian, Fibroblasts, Cells, Cultured (PMID 29944914)
- sodium arsenite results in increased positive regulation of p38MAPK cascade, in Kidney (PMID 34272803)
- TRP53 gene mutant form promotes the reaction [sodium arsenite results in increased positive regulation of p38MAPK cascade], in Embryo, Mammalian, Fibroblasts, Cells, Cultured (PMID 29944914)
- sodium arsenite affects positive regulation of phosphatidylinositol 3-kinase signaling, in Liver (PMID 23472850)
- sodium arsenite results in decreased positive regulation of phospholipase A2 activity, in Brain (PMID 25065748)
- sodium arsenite affects positive regulation of phosphoprotein phosphatase activity, in Microvessels (PMID 24448713)
- sodium arsenite results in decreased positive regulation of progesterone biosynthetic process, in Leydig Cells, Cell Line, Tumor (PMID 28414027)
- [UBC mRNA results in decreased susceptibility to sodium arsenite] which results in increased positive regulation of proteasomal protein catabolic process, in Neural Stem Cells, Cell Line, Tumor (PMID 28237703)
- leptomycin B inhibits the reaction [sodium arsenite affects positive regulation of protein export from nucleus], in Mesencephalon, Neurons, Cell Line (PMID 23283970)
- sodium arsenite affects positive regulation of protein export from nucleus, in NIH 3T3 Cells (PMID 23523789)
- sodium arsenite affects positive regulation of protein export from nucleus, in Mesencephalon, Neurons, Cell Line (PMID 23283970)
- Plant Extracts inhibits the reaction [sodium arsenite results in increased positive regulation of protein import into nucleus], in Liver (PMID 27723467)
- Plant Extracts inhibits the reaction [[sodium arsenite results in increased positive regulation of protein import into nucleus] which affects the localization of NFE2L2 protein], in Liver (PMID 27723467)
- sodium arsenite results in increased positive regulation of protein import into nucleus, in Liver (PMID 27723467)
- [sodium arsenite results in increased positive regulation of protein import into nucleus] which affects the localization of NFE2L2 protein, in Liver (PMID 27723467)
- sodium arsenite affects positive regulation of protein kinase B signaling, in Liver (PMID 23472850)
- sodium arsenite results in increased positive regulation of protein kinase B signaling, in Embryo, Mammalian, Fibroblasts, Cells, Cultured (PMID 29944914)
- TRP53 gene mutant form affects the reaction [sodium arsenite results in increased positive regulation of protein kinase B signaling], in Embryo, Mammalian, Fibroblasts, Cells, Cultured (PMID 29944914)
- sodium arsenite results in increased positive regulation of protein localization to cell surface, in Lung, Leukocytes (PMID 34166680)
- [sodium arsenite results in increased positive regulation of protein localization to cell surface] which affects the localization of CD274 protein, in Lung, Leukocytes (PMID 34166680)
- [sodium arsenite results in increased positive regulation of protein localization to cell surface] which affects the localization of FOXP3 protein, in Lung, CD4-Positive T-Lymphocytes (PMID 34166680)
- [sodium arsenite results in increased positive regulation of protein localization to cell surface] which affects the localization of PDCD1 protein, in Lung, CD8-Positive T-Lymphocytes (PMID 34166680)
- sodium arsenite results in increased positive regulation of protein localization to nucleus, in NIH 3T3 Cells (PMID 30186748)
- sodium arsenite results in increased positive regulation of protein localization to nucleus, in Neural Stem Cells, Cell Line, Tumor (PMID 28237703)
- [sodium arsenite results in increased positive regulation of protein localization to nucleus] which affects the localization of NFE2L1 protein alternative form, in Neural Stem Cells, Cell Line, Tumor (PMID 28237703)
- [sodium arsenite results in increased positive regulation of protein localization to nucleus] which affects the localization of NFE2L2 protein, in NIH 3T3 Cells (PMID 30186748)
- [sodium arsenite results in increased positive regulation of protein localization to nucleus] which affects the localization of NFE2L2 protein, in Neural Stem Cells, Cell Line, Tumor (PMID 28237703)
- UBC mRNA inhibits the reaction [sodium arsenite results in increased positive regulation of protein localization to nucleus], in Neural Stem Cells, Cell Line, Tumor (PMID 28237703)
- UBC mRNA inhibits the reaction [[sodium arsenite results in increased positive regulation of protein localization to nucleus] which affects the localization of NFE2L1 protein alternative form], in Neural Stem Cells, Cell Line, Tumor (PMID 28237703)
- sodium arsenite results in increased positive regulation of protein oligomerization, in Fibroblasts (PMID 28359760)
- [sodium arsenite results in increased positive regulation of protein oligomerization] promotes the reaction [SQSTM1 protein binds to SQSTM1 protein], in Fibroblasts (PMID 28359760)
- sodium arsenite results in increased positive regulation of protein polymerization, in Embryo, Mammalian, Fibroblasts, Inclusion Bodies (PMID 26483381)
- [sodium arsenite results in increased positive regulation of protein polymerization] which affects the localization of SQSTM1 protein, in Embryo, Mammalian, Fibroblasts, Inclusion Bodies (PMID 26483381)
- sodium arsenite results in increased positive regulation of protein polyubiquitination, in Fibroblasts (PMID 28359760)
- [sodium arsenite results in increased positive regulation of protein polyubiquitination] which results in increased ubiquitination of SQSTM1 protein, in Fibroblasts (PMID 28359760)
- ATG7 gene mutant form inhibits the reaction [sodium arsenite results in increased positive regulation of protein targeting to vacuole involved in autophagy], in Embryo, Mammalian, Fibroblasts, Autophagosomes (PMID 26483381)
- ATG7 gene mutant form inhibits the reaction [[sodium arsenite results in increased positive regulation of protein targeting to vacuole involved in autophagy] which affects the localization of MAP1LC3B protein], in Embryo, Mammalian, Fibroblasts, Autophagosomes (PMID 26483381)
- ATG7 gene mutant form inhibits the reaction [[sodium arsenite results in increased positive regulation of protein targeting to vacuole involved in autophagy] which affects the localization of SQSTM1 protein], in Embryo, Mammalian, Fibroblasts, Autophagosomes (PMID 26483381)
- sodium arsenite results in increased positive regulation of protein targeting to vacuole involved in autophagy, in Embryo, Mammalian, Fibroblasts, Autophagosomes (PMID 26483381)
- [sodium arsenite results in increased positive regulation of protein targeting to vacuole involved in autophagy] which affects the localization of MAP1LC3B protein, in Embryo, Mammalian, Fibroblasts, Autophagosomes (PMID 26483381)
- [sodium arsenite results in increased positive regulation of protein targeting to vacuole involved in autophagy] which affects the localization of SQSTM1 protein, in Embryo, Mammalian, Fibroblasts, Autophagosomes (PMID 26483381)
- sodium arsenite results in increased positive regulation of P-type sodium:potassium-exchanging transporter activity, in Liver (PMID 25367288)
- CHAC1 protein promotes the reaction [sodium arsenite results in increased positive regulation of reactive oxygen species biosynthetic process], in Pancreas, Cell Line, Tumor, Embryo, Mammalian, Cell Line, Transformed (PMID 39667319)
- Curcumin inhibits the reaction [sodium arsenite affects positive regulation of reactive oxygen species biosynthetic process] (PMID 20593964)
- Curcumin inhibits the reaction [sodium arsenite results in increased positive regulation of reactive oxygen species biosynthetic process], in Lung (PMID 38141737)
- epigallocatechin gallate inhibits the reaction [sodium arsenite results in increased positive regulation of reactive oxygen species biosynthetic process], in Thymus Gland, Thymocytes (PMID 28365685)
- Melatonin inhibits the reaction [sodium arsenite results in increased positive regulation of reactive oxygen species biosynthetic process], in Thymus Gland, Thymocytes, Cells, Cultured (PMID 39096306)
- Plant Extracts inhibits the reaction [sodium arsenite results in increased positive regulation of reactive oxygen species biosynthetic process], in Liver (PMID 27723467)
- sodium arsenite affects positive regulation of reactive oxygen species biosynthetic process (PMID 20593964)
- [sodium arsenite co-treated with Cadmium Chloride co-treated with lead acetate] results in increased positive regulation of reactive oxygen species biosynthetic process, in 3T3 Cells (PMID 24782466)
- sodium arsenite results in increased positive regulation of reactive oxygen species biosynthetic process, in Liver (PMID 27723467)
- sodium arsenite results in increased positive regulation of reactive oxygen species biosynthetic process, in Insulin-Secreting Cells, Cell Line, Tumor (PMID 28549828)
- sodium arsenite results in increased positive regulation of reactive oxygen species biosynthetic process, in Thymus Gland, Thymocytes (PMID 28365685)
- sodium arsenite results in increased positive regulation of reactive oxygen species biosynthetic process, in Embryo, Mammalian, Brain, Neural Tube (PMID 38387523)
- sodium arsenite results in increased positive regulation of reactive oxygen species biosynthetic process, in Lung (PMID 38141737)
- sodium arsenite results in increased positive regulation of reactive oxygen species biosynthetic process, in Brain, Hippocampus, Neurons, Cell Line (PMID 37295304)
- sodium arsenite results in increased positive regulation of reactive oxygen species biosynthetic process, in Pancreas, Cell Line, Tumor, Embryo, Mammalian, Cell Line, Transformed (PMID 39667319)
- sodium arsenite results in increased positive regulation of reactive oxygen species biosynthetic process, in Thymus Gland, Thymocytes, Cells, Cultured (PMID 39096306)
- sodium arsenite affects positive regulation of reactive oxygen species metabolic process, in Aorta, Endothelial Cells, Cell Line (PMID 23603059)
- Immune Checkpoint Inhibitors inhibits the reaction [sodium arsenite results in increased positive regulation of regulatory T cell differentiation], in Lung, T-Lymphocytes (PMID 34166680)
- sodium arsenite results in increased positive regulation of regulatory T cell differentiation, in Lung (PMID 28843991)
- sodium arsenite results in increased positive regulation of regulatory T cell differentiation, in Lung, T-Lymphocytes (PMID 34166680)
- [Polyribonucleotides results in increased positive regulation of siRNA production] inhibits the reaction [sodium arsenite results in increased stress granule assembly], in Kidney Tubules, Proximal, Epithelial Cells, Cell Line (PMID 30404558)
- [Polyribonucleotides results in increased positive regulation of siRNA production] inhibits the reaction [sodium arsenite results in increased stress granule assembly], in Embryo, Mammalian, Fibroblasts (PMID 30404558)
- [Polyribonucleotides results in increased positive regulation of siRNA production] inhibits the reaction [[sodium arsenite results in increased stress granule assembly] which affects the localization of EIF3B protein], in Kidney Tubules, Proximal, Epithelial Cells, Cell Line (PMID 30404558)
- [Polyribonucleotides results in increased positive regulation of siRNA production] inhibits the reaction [[sodium arsenite results in increased stress granule assembly] which affects the localization of EIF3B protein], in Embryo, Mammalian, Fibroblasts (PMID 30404558)
- [Polyribonucleotides results in increased positive regulation of siRNA production] inhibits the reaction [[sodium arsenite results in increased stress granule assembly] which affects the localization of ELAVL1 protein], in Embryo, Mammalian, Fibroblasts (PMID 30404558)
- sodium arsenite results in increased positive regulation of stem cell proliferation, in Embryo, Mammalian, Adipose Tissue, White, Stem Cells (PMID 38368966)
- [CPEB4 gene mutant form co-treated with CPEB2 gene mutant form] inhibits the reaction [sodium arsenite results in increased positive regulation of stress granule assembly], in Embryo, Mammalian, Fibroblasts (PMID 25237887)
- Cycloheximide inhibits the reaction [sodium arsenite results in increased positive regulation of stress granule assembly], in Myoblasts, Cell Line (PMID 27030674)
- Cycloheximide inhibits the reaction [[sodium arsenite results in increased positive regulation of stress granule assembly] which affects the localization of STAU1 protein], in Myoblasts, Cell Line (PMID 27030674)
- Cycloheximide inhibits the reaction [[sodium arsenite results in increased positive regulation of stress granule assembly] which affects the localization of TIA1 protein], in Myoblasts, Cell Line (PMID 27030674)
- sodium arsenite results in increased positive regulation of stress granule assembly, in Myoblasts, Cell Line (PMID 27030674)
- sodium arsenite results in increased positive regulation of stress granule assembly, in Embryo, Mammalian, Fibroblasts (PMID 25237887)
- sodium arsenite results in increased positive regulation of stress granule assembly, in Neural Stem Cells, Cell Line, Tumor, Hybrid Cells (PMID 24231679)
- [sodium arsenite results in increased positive regulation of stress granule assembly] which affects the localization of DDX3X protein, in Myoblasts, Cell Line (PMID 27030674)
- [sodium arsenite results in increased positive regulation of stress granule assembly] which affects the localization of PABPC1 protein, in Myoblasts, Cell Line (PMID 27030674)
- [sodium arsenite results in increased positive regulation of stress granule assembly] which affects the localization of STAU1 protein, in Myoblasts, Cell Line (PMID 27030674)
- [sodium arsenite results in increased positive regulation of stress granule assembly] which affects the localization of TIA1 protein, in Myoblasts, Cell Line (PMID 27030674)
- YBX1 protein inhibits the reaction [sodium arsenite results in increased positive regulation of stress granule assembly], in Neural Stem Cells, Cell Line, Tumor, Hybrid Cells (PMID 24231679)
- sodium arsenite results in increased positive regulation of superoxide anion generation, in Epidermal Cells, Cell Line (PMID 25561743)
- [sodium arsenite results in increased positive regulation of superoxide anion generation] which results in increased abundance of Superoxides, in Epidermal Cells, Cell Line (PMID 25561743)
- epigallocatechin gallate inhibits the reaction [sodium arsenite results in decreased positive regulation of superoxide dismutase activity], in Cells (PMID 28365685)
- Plant Extracts inhibits the reaction [sodium arsenite results in decreased positive regulation of superoxide dismutase activity], in Liver (PMID 24478546, 27723467)
- sodium arsenite results in decreased positive regulation of superoxide dismutase activity, in Liver (PMID 24478546, 27723467)
- sodium arsenite results in decreased positive regulation of superoxide dismutase activity, in Cells (PMID 28365685)
- sodium arsenite results in increased positive regulation of superoxide dismutase activity, in Liver (PMID 25367288, 28283972)
- sodium arsenite results in increased positive regulation of T-helper 2 cell differentiation, in Lung (PMID 28843991)
- Melatonin inhibits the reaction [sodium arsenite results in increased positive regulation of thymocyte apoptotic process], in Thymus Gland, Thymocytes, Cells, Cultured (PMID 39096306)
- sodium arsenite results in increased positive regulation of thymocyte apoptotic process, in Thymus Gland, Thymocytes, Cells, Cultured (PMID 39096306)
- sodium arsenite results in increased positive regulation of translation in response to oxidative stress, in CHO Cells (PMID 16330322)
- Ketoglutaric Acids inhibits the reaction [sodium arsenite results in increased positive regulation of triglyceride biosynthetic process], in Liver (PMID 38359550)
- NR1H3 protein inhibits the reaction [sodium arsenite results in increased positive regulation of triglyceride biosynthetic process], in Liver (PMID 37668303)
- [sodium arsenite co-treated with Dietary Fats] results in increased positive regulation of triglyceride biosynthetic process, in Retroperitoneal Space, Adipose Tissue (PMID 36801214)
- sodium arsenite promotes the reaction [Dietary Fats results in increased positive regulation of triglyceride biosynthetic process], in Epididymis, Adipose Tissue, Subcutaneous Fat (PMID 36801214)
- sodium arsenite results in increased positive regulation of triglyceride biosynthetic process, in Liver, Intestine, Small, Enterocytes (PMID 37668303)
- sodium arsenite results in increased positive regulation of triglyceride biosynthetic process, in Liver (PMID 37301390, 38359550, 38906090)
- sodium arsenite results in increased positive regulation of triglyceride biosynthetic process, in Blood, Serum (PMID 38368966)
- [sodium arsenite affects synapse organization] which affects postsynapse organization, in CA1 Region, Hippocampal (PMID 39111240)
- sodium arsenite affects propionate metabolic process, in Serum (PMID 25367288)
- [sodium arsenite affects propionate metabolic process] which results in decreased abundance of Acetone, in Serum (PMID 25367288)
- [sodium arsenite affects propionate metabolic process] which results in increased abundance of Hydroxybutyrates, in Serum (PMID 25367288)
